A biochemical reaction

Equation:
Coniferyl aldehyde + H2O + NADP+ <=> Ferulate + NADPH + H+

Compounds:
* H2O (C00001, H2O)
* NADPH (C00005, C21H30N7O17P3)
* NADP+ (C00006, C21H29N7O17P3)
* H+ (C00080, H)
* Ferulate (C01494, C10H10O4)
* Coniferyl aldehyde (C02666, C10H10O3)

Substrate-product pairs:
* NADPH / NADP+ (RC00001)
* Ferulate / Coniferyl aldehyde (RC00218)

Pathways:
* Phenylpropanoid biosynthesis (map00940)
* Biosynthesis of secondary metabolites (map01110)

The reaction described above: coniferyl aldehyde:NADP oxidoreductase
KEGG reaction R05701

Enzymes:
* coniferyl-aldehyde dehydrogenase (EC 1.2.1.68)

Orthologs:
* coniferyl-aldehyde dehydrogenase (REF1, K12355): Arabidopsis ALDH2C4

Comment:
* see R05700 (NADH)

Cross-references:
* RHEA: 23967
